Organism: Homo sapiens
Category: Drug Action

Compounds and other labels in the diagram:
Acitretin

Pathway: Acitretin Drug Metabolism Action Pathway (SMP0142915, PW144583)